BCR-ABL/CRK/CRKL/CBL/PI3K complex

Organism: Homo sapiens

Regulation:
BCR-ABL/GRB2/GAB2/SOS1 complex activates (+) BCR-ABL/CRK/CRKL/CBL/PI3K complex
BCR-ABL/CRK/CRKL/CBL/PI3K complex activates (+) Akt

Subunits:
Bcr-abl1 fusion protein (BCR-ABL1, UniProt A8E194). Bcr-abl1 fusion protein is a cytoplasm-targeted constitutively active tyrosine kinase that causes uninhibited cell proliferation. This fusion protein is the result of Abelson Murine Leukemia viral oncogene homolog 1 (ABL1) translocating within the Breakpoint Cluster Region (BCR) gene on chromosome 22 and is necessary for Chronic Myeloid Leukemia (CML) pathogenesis.
Adapter molecule crk (CRK, UniProt P46108). The Crk-I and Crk-II forms differ in their biological activities. Crk-II has less transforming activity than Crk-I. Crk-II mediates attachment-induced MAPK8 activation, membrane ruffling and cell motility in a Rac-dependent manner. Involved in phagocytosis of apoptotic cells and cell motility via its interaction with DOCK1 and DOCK4. May regulate the EFNA5-EPHA3 signaling.
Crk-like protein (CRKL, UniProt P46109). May mediate the transduction of intracellular signals.
E3 ubiquitin-protein ligase CBL (CBL, UniProt P22681), EC 6.3.2.-. Participates in signal transduction in hematopoietic cells. Adapter protein that functions as a negative regulator of many signaling pathways that start from receptors at the cell surface. Acts as an E3 ubiquitin-protein ligase, which accepts ubiquitin from specific E2 ubiquitin-conjugating enzymes, and then transfers it to substrates promoting their degradation by the proteasome. Recognizes activated receptor tyrosine kinases, including PDGFA, EGF and CSF1, and terminates signaling
Phosphatidylinositol 3-kinase regulatory subunit alpha (PIK3R1, UniProt P27986). Binds to activated (phosphorylated) protein-Tyr kinases, through its SH2 domain, and acts as an adapter, mediating the association of the p110 catalytic unit to the plasma membrane. Necessary for the insulin-stimulated increase in glucose uptake and glycogen synthesis in insulin-sensitive tissues